# Pyruvate metabolism
KEGG reference pathway map00620
Class: Metabolism > Carbohydrate metabolism

## Pyruvate oxidation, pyruvate => acetyl-CoA (module M00307)
Step 1: Pyruvate + Thiamin diphosphate => 2-(alpha-Hydroxyethyl)thiamine diphosphate. Reaction R00014: Pyruvate + Thiamin diphosphate <=> 2-(alpha-Hydroxyethyl)thiamine diphosphate + CO2 [EC 1.2.4.1, 2.2.1.6, 4.1.1.1]. Catalysed by pyruvate dehydrogenase E1 component subunit alpha (PDHA, pdhA, K00161); pyruvate dehydrogenase E1 component subunit beta (PDHB, pdhB, K00162); pyruvate dehydrogenase E1 component (aceE, K00163). Genes: human PDHA1, PDHA2, PDHB; budding yeast PDA1, PDB1; Arabidopsis PDH-E1_ALPHA, IAR4, E1_ALPHA, PDH-E1_BETA, AT2G34590, MAB1; E. coli aceE.
Step 2: Reaction R03270: 2-(alpha-Hydroxyethyl)thiamine diphosphate + Enzyme N6-(lipoyl)lysine <=> [Dihydrolipoyllysine-residue acetyltransferase] S-acetyldihydrolipoyllysine + Thiamin diphosphate [EC 1.2.4.1]. Catalysed by pyruvate dehydrogenase E1 component subunit alpha (PDHA, pdhA, K00161); pyruvate dehydrogenase E1 component subunit beta (PDHB, pdhB, K00162); pyruvate dehydrogenase E1 component (aceE, K00163). Genes: human PDHA1, PDHA2, PDHB; budding yeast PDA1, PDB1; Arabidopsis PDH-E1_ALPHA, IAR4, E1_ALPHA, PDH-E1_BETA, AT2G34590, MAB1; E. coli aceE.
Step 3: [Dihydrolipoyllysine-residue acetyltransferase] S-acetyldihydrolipoyllysine <=> Acetyl-CoA + Enzyme N6-(dihydrolipoyl)lysine. Reaction R02569: Acetyl-CoA + Enzyme N6-(dihydrolipoyl)lysine <=> CoA + [Dihydrolipoyllysine-residue acetyltransferase] S-acetyldihydrolipoyllysine [EC 2.3.1.12]. Catalysed by pyruvate dehydrogenase E2 component (dihydrolipoyllysine-residue acetyltransferase) (DLAT, aceF, K00627). Genes: human DLAT; budding yeast LAT1; Arabidopsis EMB3003, AT1G54220, AT3G13930, LTA2, LTA3; E. coli aceF.
  Alternative to steps 1-3: Pyruvate => Acetyl-CoA. Reaction R00209: Pyruvate + CoA + NAD+ <=> Acetyl-CoA + CO2 + NADH + H+ [EC 1.2.1.104]. Catalysed by pyruvate dehydrogenase E1 component subunit alpha (PDHA, pdhA, K00161); pyruvate dehydrogenase E1 component subunit beta (PDHB, pdhB, K00162); pyruvate dehydrogenase E1 component (aceE, K00163); dihydrolipoyl dehydrogenase (DLD, lpd, K00382); pyruvate dehydrogenase E2 component (dihydrolipoyllysine-residue acetyltransferase) (DLAT, aceF, K00627). Genes: human PDHA1, PDHA2, PDHB, DLD, DLAT; budding yeast PDA1, PDB1, LPD1, LAT1; Arabidopsis PDH-E1_ALPHA, IAR4, E1_ALPHA, PDH-E1_BETA, AT2G34590, MAB1, mtLPD1, LPD1, mtLPD2, AT4G16155, EMB3003, AT1G54220, AT3G13930, LTA2, LTA3; E. coli aceE, lpd, aceF. Alternatively: Reaction R01196: 2 Reduced ferredoxin + Acetyl-CoA + CO2 + 2 H+ <=> 2 Oxidized ferredoxin + Pyruvate + CoA [EC 1.2.7.1, 1.2.7.11]. Catalysed by pyruvate ferredoxin oxidoreductase alpha subunit (porA, K00169); pyruvate ferredoxin oxidoreductase beta subunit (porB, K00170); pyruvate ferredoxin oxidoreductase delta subunit (porD, K00171); pyruvate ferredoxin oxidoreductase gamma subunit (porC, porG, K00172); 2-oxoglutarate/2-oxoacid ferredoxin oxidoreductase subunit alpha (korA, oorA, K00174); 2-oxoglutarate/2-oxoacid ferredoxin oxidoreductase subunit beta (korB, oorB, K00175); 2-oxoisovalerate/pyruvate ferredoxin oxidoreductase gamma subunit (vorG, porG, K00189); pyruvate-ferredoxin/flavodoxin oxidoreductase (por, nifJ, K03737). Genes: E. coli ydbK. Alternatively: Reaction R10866: Pyruvate + CoA + Oxidized flavodoxin <=> Acetyl-CoA + CO2 + Reduced flavodoxin [EC 1.2.8.1, 1.2.7.-]. Catalysed by pyruvate-ferredoxin/flavodoxin oxidoreductase (por, nifJ, K03737); pyruvate synthase (flavodoxin) subunit A (porA, K28726); pyruvate synthase (flavodoxin) subunit B (porB, K28727); pyruvate synthase (flavodoxin) subunit C (porC, K28728); pyruvate synthase (flavodoxin) subunit D (porD, K28729). Genes: E. coli ydbK. Alternatively: Reaction R00210: Pyruvate + CoA + NADP+ <=> Acetyl-CoA + CO2 + NADPH + H+ [EC 1.2.1.51]. Enzyme: pyruvate dehydrogenase (NADP+).
Step 4: Enzyme N6-(dihydrolipoyl)lysine <=> Enzyme N6-(lipoyl)lysine. Reaction R07618: Enzyme N6-(dihydrolipoyl)lysine + NAD+ <=> Enzyme N6-(lipoyl)lysine + NADH + H+ [EC 1.8.1.4]. Catalysed by dihydrolipoyl dehydrogenase (DLD, lpd, K00382). Genes: human DLD; budding yeast LPD1; Arabidopsis mtLPD1, LPD1, mtLPD2, AT4G16155; E. coli lpd.

## C4-dicarboxylic acid cycle, NADP - malic enzyme type (module M00172)
Step 1: Phosphoenolpyruvate => Oxaloacetate. Reaction R00345: Orthophosphate + Oxaloacetate <=> H2O + Phosphoenolpyruvate + CO2 [EC 4.1.1.31]. Catalysed by phosphoenolpyruvate carboxylase (ppc, K01595). Genes: Arabidopsis PPC1, PPC4, PPC2, PPC3; E. coli ppc.
Step 2: Oxaloacetate <=> (S)-Malate. Reaction R00343: (S)-Malate + NADP+ <=> Oxaloacetate + NADPH + H+ [EC 1.1.1.299, 1.1.1.82]. Catalysed by malate dehydrogenase (NADP+) (K00051). Genes: Arabidopsis AT5G58330.
Step 3: (S)-Malate <=> Pyruvate + CO2. Reaction R00216: (S)-Malate + NADP+ <=> Pyruvate + CO2 + NADPH + H+ [EC 1.1.1.40]. Catalysed by malate dehydrogenase (oxaloacetate-decarboxylating)(NADP+) (maeB, K00029). Genes: human ME3, ME1; Arabidopsis NADP-ME4, NADP-ME1, NADP-ME2, NADP-ME3; E. coli maeB.
Step 4: Pyruvate <=> Phosphoenolpyruvate. Reaction R00206: ATP + Pyruvate + Orthophosphate <=> AMP + Phosphoenolpyruvate + Diphosphate [EC 2.7.9.1]. Catalysed by pyruvate, orthophosphate dikinase (ppdK, K01006). Genes: Arabidopsis PPDK.

## Phosphate acetyltransferase-acetate kinase pathway, acetyl-CoA => acetate (module M00579)
Step 1: Acetyl-CoA <=> Acetyl phosphate. Reaction R00230: Acetyl-CoA + Orthophosphate <=> CoA + Acetyl phosphate [EC 2.3.1.8]. Catalysed by phosphate acetyltransferase (pta, K00625); phosphotransacetylase (eutD, K04020); phosphate acetyltransferase (pta, K13788); putative phosphotransacetylase (K15024). Genes: E. coli eutD, pta.
Step 2: Acetyl phosphate <=> Acetate. Reaction R00315: ATP + Acetate <=> ADP + Acetyl phosphate [EC 2.7.2.1, 2.7.2.15]. Catalysed by acetate kinase (ackA, K00925). Genes: E. coli ackA.

## CAM (Crassulacean acid metabolism), dark (module M00168)
Step 1: Phosphoenolpyruvate + CO2 => Oxaloacetate. Reaction R00345 (ppc), as in step 1 of module M00172.
Step 2: Oxaloacetate <=> (S)-Malate. Reaction R00342: (S)-Malate + NAD+ <=> Oxaloacetate + NADH + H+ [EC 1.1.1.299, 1.1.1.37]. Catalysed by malate dehydrogenase (mdh, K00024); malate dehydrogenase (MDH1, K00025); malate dehydrogenase (MDH2, K00026). Genes: human MDH1, MDH2; budding yeast MDH3, MDH1, MDH2; Arabidopsis c-NAD-MDH1, c-NAD-MDH2, c-NAD-MDH3, mMDH1, PMDH1, mMDH2, MDH, PMDH2; E. coli mdh.

## Further reactions
  Pyruvate <=> Phosphoenolpyruvate. Reaction R00199: ATP + Pyruvate + H2O <=> AMP + Phosphoenolpyruvate + Orthophosphate [EC 2.7.9.2]. Catalysed by pyruvate, water dikinase (pps, ppsA, K01007). Genes: E. coli ppsA.
  Phosphoenolpyruvate => Pyruvate. Reaction R00200: ATP + Pyruvate <=> ADP + Phosphoenolpyruvate [EC 2.7.1.40]. Catalysed by pyruvate kinase (PK, pyk, K00873); pyruvate kinase isozymes R/L (PKLR, K12406). Genes: human PKM, PKLR; budding yeast CDC19, PYK2; Arabidopsis PKp3, AT2G36580, AT3G04050, PKP-ALPHA, AT3G25960, AT3G49160, AT3G52990, AT3G55650, AT3G55810, AT4G26390, AT5G08570, PKP-BETA1, AT5G56350, AT5G63680; E. coli pykF, pykA.
  Pyruvate => Acetyl phosphate. Reaction R00207: Pyruvate + Orthophosphate + Oxygen <=> Acetyl phosphate + Hydrogen peroxide + CO2 [EC 1.2.3.3]. Catalysed by pyruvate oxidase (spxB, poxL, K00158).
  Acetyl phosphate => Acetate. Reaction R00317: Acetyl phosphate + H2O <=> Acetate + Orthophosphate [EC 3.6.1.7]. Catalysed by acylphosphatase (acyP, K01512). Genes: human ACYP1, ACYP2; Arabidopsis AT5G03370; E. coli yccX.
  Acetate <=> Acetyl-CoA. Reaction R00229: ATP + Acetate + CoA <=> ADP + Acetyl-CoA + Orthophosphate [EC 6.2.1.13]. Catalysed by acetate---CoA ligase (ADP-forming) subunit alpha (acdA, K01905); acetate---CoA ligase (ADP-forming) subunit beta (acdB, K22224); acetate---CoA ligase (ADP-forming) (acdAB, K24012).
  Acetyl-CoA + Formate <=> Pyruvate. Reaction R00212: Acetyl-CoA + Formate <=> CoA + Pyruvate [EC 2.3.1.54]. Catalysed by formate C-acetyltransferase (pflD, K00656). Genes: E. coli pflB, tdcE.
  Pyruvate <=> Acetyl-CoA. Reaction R00211: Pyruvate + CoA + Oxygen <=> Hydrogen peroxide + Acetyl-CoA + CO2 [EC 1.2.3.6]. Enzyme: pyruvate oxidase (CoA-acetylating).
  Acetyl-CoA => Acetate. Reaction R00227: Acetyl-CoA + H2O <=> CoA + Acetate [EC 3.1.2.1]. Catalysed by acetyl-CoA hydrolase (ACH1, K01067). Genes: human ACOT12; budding yeast ACH1.
  Acetate <=> Acetyl adenylate. Reaction R00316: ATP + Acetate <=> Diphosphate + Acetyl adenylate [EC 6.2.1.1]. Catalysed by acetyl-CoA synthetase (ACSS1_2, acs, K01895); acetate/butyrate---CoA ligase (AAE7, ACN1, K01913). Genes: human ACSS2, ACSS1; budding yeast ACS1, ACS2; Arabidopsis ACS, AAE7; E. coli acs.
  Acetyl adenylate <=> Acetyl-CoA. Reaction R00236: Acetyl adenylate + CoA <=> AMP + Acetyl-CoA [EC 6.2.1.1]. Catalysed by acetyl-CoA synthetase (ACSS1_2, acs, K01895); acetate/butyrate---CoA ligase (AAE7, ACN1, K01913). Genes: human ACSS2, ACSS1; budding yeast ACS1, ACS2; Arabidopsis ACS, AAE7; E. coli acs.
  Acetyl-CoA => Acetoacetyl-CoA. Reaction R00238: 2 Acetyl-CoA <=> CoA + Acetoacetyl-CoA [EC 2.3.1.16, 2.3.1.9]. Catalysed by acetyl-CoA C-acetyltransferase (ACAT, atoB, K00626). Genes: human ACAT1, ACAT2; budding yeast ERG10; Arabidopsis AACT1, ACAT2; E. coli atoB, yqeF.
  Acetyl-CoA => (R)-2-Hydroxybutane-1,2,4-tricarboxylate. Reaction R00271: Acetyl-CoA + H2O + 2-Oxoglutarate <=> (R)-2-Hydroxybutane-1,2,4-tricarboxylate + CoA [EC 2.3.3.14]. Catalysed by homocitrate synthase (LYS21, LYS20, K01655); homocitrate synthase NifV (nifV, K02594); methanogen homocitrate synthase (aksA, K10977). Genes: budding yeast LYS21, LYS20.
  Acetyl-CoA => (S)-Malate. Reaction R00472: (S)-Malate + CoA <=> Acetyl-CoA + H2O + Glyoxylate [EC 2.3.3.9]. Catalysed by malate synthase (aceB, glcB, K01638). Genes: budding yeast DAL7, MLS1; Arabidopsis MLS; E. coli glcB, aceB.
  (S)-Malate <=> Pyruvate. Reaction R00214: (S)-Malate + NAD+ <=> Pyruvate + CO2 + NADH + H+ [EC 1.1.1.38, 1.1.1.39]. Catalysed by malate dehydrogenase (oxaloacetate-decarboxylating) (ME2, sfcA, K00027); malate dehydrogenase (decarboxylating) (K00028). Genes: human ME2; budding yeast MAE1; Arabidopsis NAD-ME1, NAD-ME2; E. coli maeA.
  Pyruvate => Oxaloacetate. Reaction R00344: ATP + Pyruvate + HCO3- <=> ADP + Orthophosphate + Oxaloacetate [EC 6.4.1.1]. Catalysed by pyruvate carboxylase (PC, pyc, K01958); pyruvate carboxylase subunit A (pycA, K01959); pyruvate carboxylase subunit B (pycB, K01960). Genes: human PC; budding yeast PYC2, PYC1.
  Oxaloacetate => Pyruvate. Reaction R00217: Oxaloacetate <=> Pyruvate + CO2 [EC 1.1.1.38, 1.1.1.40, 4.1.1.112]. Catalysed by oxaloacetate decarboxylase (bcpA, K01003).
  Pyruvate => Acetate. Reaction R03145: Pyruvate + Ubiquinone + H2O <=> Acetate + Ubiquinol + CO2 [EC 1.2.5.1]. Catalysed by pyruvate dehydrogenase (quinone) (poxB, K00156). Genes: E. coli poxB.
  Acetate <=> Acetyl phosphate. Reaction R00320: Diphosphate + Acetate <=> Orthophosphate + Acetyl phosphate [EC 2.7.2.12]. Enzyme: acetate kinase (diphosphate).
  Acetate <=> Acetyl-CoA. Reaction R10343: Succinyl-CoA + Acetate <=> Acetyl-CoA + Succinate [EC 2.8.3.18]. Catalysed by succinyl-CoA:acetate CoA-transferase (aarC, cat1, K18118).
  Acetyl-CoA => Malonyl-CoA. Reaction R00742: ATP + Acetyl-CoA + HCO3- <=> ADP + Orthophosphate + Malonyl-CoA [EC 6.4.1.2]. Catalysed by acetyl-CoA carboxylase / biotin carboxylase 2 (ACACB, K01946); acetyl-CoA carboxylase, biotin carboxylase subunit (accC, K01961); acetyl-CoA carboxylase carboxyl transferase subunit alpha (accA, K01962); acetyl-CoA carboxylase carboxyl transferase subunit beta (accD, K01963); acetyl-CoA carboxylase biotin carboxyl carrier protein (accB, bccP, K02160); acetyl-CoA carboxylase / biotin carboxylase 1 (ACACA, K11262); acetyl-CoA/propionyl-CoA/long-chain acyl-CoA carboxylase, biotin carboxylase, biotin carboxyl carrier protein (bccA, pccA, K11263); acetyl-CoA/propionyl-CoA carboxylase carboxyl transferase subunit (accD6, K18472). Genes: human ACACB, ACACA; budding yeast HFA1, ACC1; Arabidopsis CAC2, CAC3, accD, BCCP2, CAC1, ACC1, ACC2; E. coli accC, accA, accD, accB.
  Acetyl-CoA <=> Acetate. Reaction R00928: Acetyl-CoA + Propanoate <=> Acetate + Propanoyl-CoA [EC 2.8.3.1]. Catalysed by propionate CoA-transferase (pct, K01026).
  Acetyl-CoA => (R)-2-Ethylmalate. Reaction R00998: (R)-2-Ethylmalate + CoA <=> Acetyl-CoA + H2O + 2-Oxobutanoate [EC 2.3.3.6]. Enzyme: 4.1.3.34 citryl-CoA lyase.
  Acetyl-CoA => alpha-Isopropylmalate. Reaction R01213: alpha-Isopropylmalate + CoA <=> Acetyl-CoA + 3-Methyl-2-oxobutanoic acid + H2O [EC 2.3.3.13]. Catalysed by 2-isopropylmalate synthase (leuA, IMS, K01649). Genes: budding yeast LEU4, LEU9; Arabidopsis MAML-4, IMS1; E. coli leuA.
  Acetyl-CoA => 2-Propylmalate. Reaction R05063: 2-Propylmalate + CoA <=> 2-Oxopentanoic acid + Acetyl-CoA + H2O [EC 4.1.3.-].
  Pyruvate <=> (R)-Lactate. Reaction R11591: (R)-Lactate + Quinone <=> Pyruvate + Hydroquinone [EC 1.1.5.12]. Catalysed by D-lactate dehydrogenase (quinone) (dld, K03777). Genes: E. coli dld.
  (R)-Lactate => Pyruvate. Reaction R00197: (R)-Lactate + 2 Ferricytochrome c <=> Pyruvate + 2 Ferrocytochrome c + 2 H+ [EC 1.1.2.4]. Catalysed by D-lactate dehydrogenase (cytochrome) (LDHD, dld, K00102). Genes: human LDHD; budding yeast DLD1; Arabidopsis AT5G06580.
  Pyruvate => (R)-Lactate. Reaction R11593: Pyruvate + (R)-2-Hydroxyglutarate <=> (R)-Lactate + 2-Oxoglutarate [EC 1.1.99.40]. Catalysed by (R)-2-hydroxyglutarate---pyruvate transhydrogenase (DLD3, K21618). Genes: budding yeast DLD2, DLD3.
  (R)-Lactate => Pyruvate. Reaction R00198: (R)-Lactate + 2 Ferricytochrome c-553 <=> Pyruvate + 2 Ferrocytochrome c-553 + 2 H+ [EC 1.1.2.5]. Enzyme: D-lactate dehydrogenase (cytochrome c-553).
  (R)-Lactate => Pyruvate. Reaction R00297: (R)-Lactate + Acceptor <=> Pyruvate + Reduced acceptor [EC 1.1.99.6]. Catalysed by D-lactate dehydrogenase (dld, K18930); D-lactate dehydrogenase (acceptor) (dld, K21836).
  (R)-Lactate <=> Pyruvate. Reaction R00704: (R)-Lactate + NAD+ <=> Pyruvate + NADH + H+ [EC 1.1.1.28]. Catalysed by D-lactate dehydrogenase (quinone) (dld, K03777); D-lactate dehydrogenase (ldhA, K03778). Genes: E. coli dld, ldhA.
  (R)-Lactate => Pyruvate. Reaction R13049: (R)-Lactate + 2 NAD+ + 2 Reduced ferredoxin <=> Pyruvate + 2 NADH + 2 Oxidized ferredoxin [EC 1.1.1.436]. Catalysed by lactate dehydrogenase (NAD+,ferredoxin) subunit LctD (lctD, K26113); lactate dehydrogenase (NAD+,ferredoxin) subunit LctC (lctC, K26114); lactate dehydrogenase (NAD+,ferredoxin) subunit LctB (lctB, K26115).
  Oxaloacetate <=> Phosphoenolpyruvate. Reaction R00341: ATP + Oxaloacetate <=> ADP + Phosphoenolpyruvate + CO2 [EC 4.1.1.49]. Catalysed by phosphoenolpyruvate carboxykinase (ATP) (pckA, K01610). Genes: budding yeast PCK1; Arabidopsis PCK1, PCK2; E. coli pck.
  Phosphoenolpyruvate => Pyruvate. Reaction R02320: Nucleoside triphosphate + Pyruvate <=> NDP + Phosphoenolpyruvate [EC 2.7.1.40]. Catalysed by pyruvate kinase (PK, pyk, K00873); pyruvate kinase isozymes R/L (PKLR, K12406). Genes: human PKM, PKLR; budding yeast CDC19, PYK2; Arabidopsis PKp3, AT2G36580, AT3G04050, PKP-ALPHA, AT3G25960, AT3G49160, AT3G52990, AT3G55650, AT3G55810, AT4G26390, AT5G08570, PKP-BETA1, AT5G56350, AT5G63680; E. coli pykF, pykA.
  Oxaloacetate <=> Phosphoenolpyruvate. Reaction R00346: Diphosphate + Oxaloacetate <=> Orthophosphate + Phosphoenolpyruvate + CO2 [EC 4.1.1.38]. Catalysed by phosphoenolpyruvate carboxykinase (diphosphate) (PEPCK, K20370).
  Reaction R00363: Oxaloacetate <=> 2-Hydroxyethylenedicarboxylate [EC 5.3.2.2]. Enzyme: oxaloacetate tautomerase.
  2-Hydroxyethylenedicarboxylate => Pyruvate. Reaction R00219: Pyruvate + CO2 <=> 2-Hydroxyethylenedicarboxylate [EC 4.1.1.-].
  Oxaloacetate <=> Phosphoenolpyruvate. Reaction R00431: GTP + Oxaloacetate <=> GDP + Phosphoenolpyruvate + CO2 [EC 4.1.1.32]. Catalysed by phosphoenolpyruvate carboxykinase (GTP) (pckA, PCK, K01596). Genes: human PCK1, PCK2.
  Oxaloacetate <=> Phosphoenolpyruvate. Reaction R00726: ITP + Oxaloacetate <=> IDP + Phosphoenolpyruvate + CO2 [EC 4.1.1.32]. Catalysed by phosphoenolpyruvate carboxykinase (GTP) (pckA, PCK, K01596). Genes: human PCK1, PCK2.
  Oxaloacetate => Pyruvate. Reaction R12212: Oxaloacetate + 2 Sodium cation <=> Pyruvate + CO2 + 2 Sodium cation [EC 7.2.4.2]. Catalysed by oxaloacetate decarboxylase (Na+ extruding) subunit alpha (oadA, K01571); oxaloacetate decarboxylase (Na+ extruding) subunit gamma (oadG, K01573); carboxybiotin decarboxylase (madB, oadB, K20509).
  (S)-Malate <=> Fumarate. Reaction R01082: (S)-Malate <=> Fumarate + H2O [EC 4.2.1.2]. Catalysed by fumarate hydratase D (fumD, K01675); fumarate hydratase, class I (fumA, fumB, K01676); fumarate hydratase subunit alpha (fumA, K01677); fumarate hydratase subunit beta (fumB, K01678); fumarate hydratase, class II (fumC, FH, K01679); fumarate hydratase E (fumE, K01774). Genes: human FH; budding yeast FUM1; Arabidopsis FUM1, FUM2; E. coli fumD, fumA, fumB, fumC, fumE.
  Fumarate => Succinate. Reaction R02164: Quinone + Succinate <=> Hydroquinone + Fumarate [EC 1.3.5.1]. Catalysed by succinate dehydrogenase flavoprotein subunit (frdA, fdrA, K00233); succinate dehydrogenase flavoprotein subunit (frdA, K00244); succinate dehydrogenase iron-sulfur subunit (frdB, K00245); succinate dehydrogenase subunit C (frdC, K00246); succinate dehydrogenase subunit D (frdD, K00247); succinate dehydrogenase iron-sulfur subunit (frdB, fdrB, K25995); succinate dehydrogenase subunit C (frdC, fdrC, K25996). Genes: E. coli frdA, frdB, frdC, frdD.
  Fumarate => Succinate. Reaction R13137: Succinate + 2 Ferricytochrome c <=> Fumarate + 2 Ferrocytochrome c [EC 1.3.2.4]. Catalysed by fumarate reductase (cytochrome) (fccA, fcc3, K26318).
  (S)-Malate <=> Oxaloacetate. Reaction R01257: (S)-Malate + FAD <=> Oxaloacetate + FADH2 [EC 1.1.5.4]. Catalysed by malate dehydrogenase (quinone) (mqo, K00116). Genes: E. coli mqo.
  (S)-Malate => (S)-Lactate. Reaction R11074: (S)-Malate <=> (S)-Lactate + CO2 [EC 4.1.1.101]. Catalysed by malolactic enzyme (mleA, mleS, K22212).
  (S)-Lactate => Pyruvate. Reaction R00196: (S)-Lactate + 2 Ferricytochrome c <=> Pyruvate + 2 Ferrocytochrome c + 2 H+ [EC 1.1.2.3]. Catalysed by L-lactate dehydrogenase (cytochrome) (CYB2, FCB2, K00101). Genes: budding yeast CYB2; E. coli lldD.
  (S)-Lactate => Acetate. Reaction R00319: (S)-Lactate + Oxygen <=> Acetate + CO2 + H2O [EC 1.13.12.4]. Catalysed by lactate 2-monooxygenase (K00467).
  (S)-Lactate <=> Pyruvate. Reaction R00703: (S)-Lactate + NAD+ <=> Pyruvate + NADH + H+ [EC 1.1.1.27]. Catalysed by L-lactate dehydrogenase (LDH, ldh, K00016). Genes: human LDHAL6A, LDHA, LDHB, LDHC, LDHAL6B; Arabidopsis AT4G17260.
  (S)-Lactate <=> Pyruvate. Reaction R01447: (S)-Lactate + Oxaloacetate <=> (S)-Malate + Pyruvate [EC 1.1.99.7]. Enzyme: lactate---malate transhydrogenase.
  Reaction R01450: (S)-Lactate <=> (R)-Lactate [EC 5.1.2.1]. Catalysed by lactate racemase (larA, K22373).
  (S)-Lactate => Pyruvate. Reaction R13050: (S)-Lactate + 2 NAD+ + 2 Reduced ferredoxin <=> Pyruvate + 2 NADH + 2 Oxidized ferredoxin [EC 1.1.1.436]. Catalysed by lactate dehydrogenase (NAD+,ferredoxin) subunit LctD (lctD, K26113); lactate dehydrogenase (NAD+,ferredoxin) subunit LctC (lctC, K26114); lactate dehydrogenase (NAD+,ferredoxin) subunit LctB (lctB, K26115).
  (S)-Lactate => Pyruvate. Reaction R13684: (S)-Lactate + p-Benzoquinone <=> Pyruvate + Hydroquinone.
  Acetylenedicarboxylate => Pyruvate. Reaction R00218: Acetylenedicarboxylate + H2O <=> Pyruvate + CO2 [EC 4.1.1.78]. Enzyme: 4.2.1.73 protoaphin-aglucone dehydratase (cyclizing).
  Ethanol <=> Acetaldehyde. Reaction R00746: Ethanol + NADP+ <=> Acetaldehyde + NADPH + H+ [EC 1.1.1.2, 1.1.1.71]. Catalysed by alcohol dehydrogenase (NADP+) (AKR1A1, adh, K00002); alcohol/geraniol dehydrogenase (NADP+) (ahr, K12957); alcohol dehydrogenase (NADP+) (yahK, K13979). Genes: human AKR1A1; budding yeast ADH7, ADH6; Arabidopsis AKR4C10, AT5G01670; E. coli ahr, yahK.
  Acetaldehyde <=> Acetyl-CoA. Reaction R00228: Acetaldehyde + CoA + NAD+ <=> Acetyl-CoA + NADH + H+ [EC 1.2.1.10]. Catalysed by acetaldehyde dehydrogenase (acetylating) (K00132); aldehyde dehydrogenase (eutE, K04021); acetaldehyde dehydrogenase / alcohol dehydrogenase (adhE, K04072); acetaldehyde dehydrogenase (mhpF, K04073); acetaldehyde/propanal dehydrogenase (bphJ, xylQ, K18366). Genes: E. coli eutE, adhE, mhpF.
  Acetaldehyde <=> Acetate. Reaction R00326: Acetaldehyde + Acceptor + H2O <=> Acetate + Reduced acceptor [EC 1.2.99.6]. Enzyme: carboxylate reductase.
  Acetaldehyde <=> Acetate. Reaction R00710: Acetaldehyde + NAD+ + H2O <=> Acetate + NADH + H+ [EC 1.2.1.3, 1.2.1.5]. Catalysed by aldehyde dehydrogenase (NAD+) (ALDH, K00128); aldehyde dehydrogenase family 9 member A1 (ALDH9A1, K00149); aldehyde dehydrogenase family 7 member A1 (ALDH7A1, K14085); alcohol / (R,R)-butanediol / aldehyde dehydrogenase (adh, K28615). Genes: human ALDH2, ALDH1B1, ALDH3A2, ALDH9A1, ALDH7A1; budding yeast ALD5, HFD1, ALD3, ALD2, ALD4, ALD6; Arabidopsis ALDH2B7, ALDH3H1, ALDH2B4, ALDH22A1, ALDH3I1, ALDH3F1, ALDH7B4.
  Acetaldehyde <=> Acetate. Reaction R00711: Acetaldehyde + NADP+ + H2O <=> Acetate + NADPH + H+ [EC 1.2.1.4, 1.2.1.5, 1.2.1.-]. Catalysed by aldehyde dehydrogenase (aldB, K00138). Genes: E. coli aldB.
  Acetaldehyde => (S)-Lactate. Reaction R00753: (S)-Lactate <=> Formate + Acetaldehyde [EC 4.1.2.36]. Enzyme: lactate aldolase.
  Acetaldehyde <=> Acetate. Reaction R01019: PQQ + Acetaldehyde + H2O <=> PQQH2 + Acetate [EC 1.2.5.2]. Enzyme: 1.2.99.4 Transferred to.
  Ethanol <=> Acetaldehyde. Reaction R00754: Ethanol + NAD+ <=> Acetaldehyde + NADH + H+ [EC 1.1.1.1, 1.1.1.71]. Catalysed by alcohol dehydrogenase (ADH, K00001); S-(hydroxymethyl)glutathione dehydrogenase / alcohol dehydrogenase (frmA, ADH5, K00121); alcohol dehydrogenase (eutG, K04022); acetaldehyde dehydrogenase / alcohol dehydrogenase (adhE, K04072); alcohol dehydrogenase 1/7 (ADH1_7, K13951); alcohol dehydrogenase 6 (ADH6, K13952); alcohol dehydrogenase, propanol-preferring (adhP, K13953); alcohol dehydrogenase (yiaY, K13954); alcohol dehydrogenase 4 (ADH4, K13980); alcohol dehydrogenase class-P (ADH1, K18857); alcohol / (R,R)-butanediol / aldehyde dehydrogenase (adh, K28615). Genes: human ADH5, ADH1A, ADH1B, ADH1C, ADH7, ADH6, ADH4; budding yeast SFA1, ADH5, ADH3, ADH2, ADH1, ADH4; Arabidopsis AT1G32780, AT1G64710, AT5G24760, AT1G22430, AT1G22440, AT4G22110, AT5G42250, HOT5, ADH1; E. coli frmA, eutG, adhE, adhP, yiaY.
  (R)-Lactaldehyde <=> (R)-Lactate. Reaction R01735: (R)-Lactaldehyde + NAD+ + H2O <=> (R)-Lactate + NADH + H+ [EC 1.2.1.23]. Enzyme: 2-oxoaldehyde dehydrogenase (NAD+).
  (R)-S-Lactoylglutathione => (R)-Lactate. Reaction R01736: (R)-S-Lactoylglutathione + H2O <=> Glutathione + (R)-Lactate [EC 3.1.2.6]. Catalysed by hydroxyacylglutathione hydrolase (gloB, gloC, K01069). Genes: human HAGH, HAGHL; budding yeast GLO2, GLO4; Arabidopsis GLX2-4, GLX2-5, GLX2-1, GLY2; E. coli gloB, gloC.
  (R)-Lactaldehyde <=> Methylglyoxal. Reaction R02527: (R)-Lactaldehyde + NAD+ <=> Methylglyoxal + NADH + H+ [EC 1.1.1.78, 1.1.1.79]. Catalysed by glyoxylate/hydroxypyruvate reductase (GRHPR, K00049); glyoxylate/hydroxypyruvate reductase (ghrA, K12972). Genes: human GRHPR; E. coli ghrA.
  Methylglyoxal => Pyruvate. Reaction R00203: Methylglyoxal + NAD+ + H2O <=> Pyruvate + NADH + H+ [EC 1.2.1.22, 1.2.1.23]. Catalysed by lactaldehyde dehydrogenase / glycolaldehyde dehydrogenase (aldA, K07248). Genes: E. coli aldA.
  Methylglyoxal => Pyruvate. Reaction R00205: Methylglyoxal + NADP+ + H2O <=> Pyruvate + NADPH + H+ [EC 1.2.1.49]. Enzyme: 2-oxoaldehyde dehydrogenase (NADP+).
  Methylglyoxal <=> (S)-Lactaldehyde. Reaction R02260: (S)-Lactaldehyde + NADP+ <=> Methylglyoxal + NADPH + H+ [EC 1.1.1.283, 1.2.1.49]. Catalysed by NADPH-dependent methylglyoxal reductase (GRE2, K17741); methylglyoxal/glyoxal reductase (yvgN, K23257). Genes: budding yeast GRE2.
  (S)-Lactaldehyde => (S)-Lactate. Reaction R01446: (S)-Lactaldehyde + NAD+ + H2O <=> (S)-Lactate + NADH + H+ [EC 1.2.1.22]. Catalysed by lactaldehyde dehydrogenase / glycolaldehyde dehydrogenase (aldA, K07248); lactaldehyde dehydrogenase (K19266). Genes: E. coli aldA.
  Methylglyoxal => (R)-Lactate. Reaction R09796: (R)-Lactate <=> Methylglyoxal + H2O [EC 4.2.1.130]. Catalysed by D-lactate dehydratase / protein deglycase (hchA, K05523); D-lactate dehydratase (DJ1D, K18881); D-lactate dehydratase (GLX3, HSP31, K22211). Genes: budding yeast HSP31, SNO4, HSP33, HSP32; Arabidopsis YLS5, DJ1D, DJ1F; E. coli hchA.
  (R)-S-Lactoylglutathione <=> Methylglyoxal. Reaction R02530: (R)-S-Lactoylglutathione <=> Glutathione + Methylglyoxal [EC 4.4.1.5]. Catalysed by lactoylglutathione lyase (GLO1, gloA, K01759). Genes: human GLO1; budding yeast GLO1; Arabidopsis AT1G08110, GLX1, AT1G67280; E. coli gloA.
  Ethanol <=> Acetaldehyde. Reaction R05198: Ethanol + 2 Ferricytochrome c <=> 2 Ferrocytochrome c + Acetaldehyde + 2 H+ [EC 1.1.2.8]. Catalysed by alcohol dehydrogenase (cytochrome c) (exaA, K00114).
  Ethanol <=> Acetaldehyde. Reaction R09127: Ethanol + 2 Ferricytochrome cL <=> Acetaldehyde + 2 Ferrocytochrome cL + 2 H+ [EC 1.1.2.7]. Catalysed by methanol dehydrogenase (cytochrome c) subunit 1 (mdh1, mxaF, K14028); methanol dehydrogenase (cytochrome c) subunit 2 (mdh2, mxaI, K14029).
  Ethanol => Acetaldehyde. Reaction R09479: Ethanol + Ubiquinone <=> Acetaldehyde + Ubiquinol [EC 1.1.5.5]. Catalysed by alcohol dehydrogenase (quinone), dehydrogenase subunit (adhA, K22473); alcohol dehydrogenase (quinone), cytochrome c subunit (adhB, K22474).

## Other orthologs on the map
  glyoxylate/hydroxypyruvate/2-ketogluconate reductase (ghrB, K00090) [EC 1.1.1.79, 1.1.1.81, 1.1.1.215]: E. coli ghrB
  pyruvate dehydrogenase (NADP+) (PNO, K21682) [EC 1.2.1.51]
  oxaloacetate tautomerase (FAHD2, ycgM, K29029) [EC 5.3.2.2]: human 124900512, FAHD2B, FAHD2A; E. coli ycgM
  L-lactate dehydrogenase (quinone) (lldD, lctD, K29125) [EC 1.1.5.15]: E. coli lldD

## Modules
  C4-dicarboxylic acid cycle, NADP - malic enzyme type (M00172)
  Phosphate acetyltransferase-acetate kinase pathway, acetyl-CoA => acetate (M00579)
  CAM (Crassulacean acid metabolism), dark (M00168)
  Pyruvate oxidation, pyruvate => acetyl-CoA (M00307)
  CAM (Crassulacean acid metabolism), light (M00169)

## Network elements (human)
  Pyruvate oxidation (N01603)
  Gluconeogenesis (N01605)
  Glycolysis (N01606)
  Dihydrolipoamide dehydrogenase (N01616)

## Related pathways
  Glycolysis / Gluconeogenesis (map00010)
  Citrate cycle (TCA cycle) (map00020)
  Fatty acid biosynthesis (map00061)
  Alanine, aspartate and glutamate metabolism (map00250)
  Glycine, serine and threonine metabolism (map00260)
  Valine, leucine and isoleucine biosynthesis (map00290)
  Lysine biosynthesis (map00300)
  Biosynthesis of 12-, 14- and 16-membered macrolides (map00522)
  Glyoxylate and dicarboxylate metabolism (map00630)
  Propanoate metabolism (map00640)
  Butanoate metabolism (map00650)
  Nicotinate and nicotinamide metabolism (map00760)
  Biosynthesis of type II polyketide backbone (map01056)
  Biosynthesis of enediyne antibiotics (map01059)

## Cross-references
  GO: 0006090

## References
  Nishizuka Y et al. [Cellular Functions and Metabolic Maps] (In Japanese) Tokyo Kagaku Dojin (1997)
